Trbv26 (MGI:MGI:98596)
GO-CAM causal activity model. Organism: Mus musculus.

Other statements:
- Trbv26 (located in immunological synapse (part of T cell)) [direct assay: PMID 15128768]